Osmoregulated periplasmic glucan (OPG) biosynthesis in Serratia proteamaculans (strain 568)

Class: Glycan metabolism

Member: Glucans biosynthesis protein G, gene mdoG (Spro_1870), UniProt A8GCY3
  Location: Periplasm
  Function: Involved in the biosynthesis of osmoregulated periplasmic glucans (OPGs).
  Evidence for the pathway: by sequence model
